Events in order:
1. Molecular initiating event: Increase, Glucocorticoid receptor activation [molecular level]
2. Key event: Altered expression of cell cycle genes [molecular level]
3. Key event: Decreased proliferation of cortical neural progenitor cells [cellular level]
4. Key event: Microcephaly [organ level]
5. Adverse outcome: Cognitive function, decreased [individual level]

Name: Glucocorticoid receptor (GR) activation during development leads to cognitive function (COG) decrease
Adverse outcome pathway 581, AOP-Wiki. Short name: GR and DNT

Regulatory relevance (Cognitive function, decreased):
A prime example of impairments in cognitive function as the adverse outcome for regulatory action is developmental lead exposure and IQ function in children (Bellinger, 2012). In addition, testing for the impact of chemical exposures on cognitive function, often including spatially-mediated behaviors, is an integral part of both EPA and OECD developmental neurotoxicity guidelines (USEPA, 1998; OECD, 2007).

Known modulating factors:
Modulating Factor (MF) | Influence or Outcome | KER(s) involved
| |